MNXR201208: nitrosourea synthase

Reaction: O2 (MNXM735438) + N(delta),N(omega')-dihydroxy-N(omega)-methyl-L-arginine (MNXM747033) = N(delta)-hydroxy-N(omega)-methyl-N(omega)-nitroso-L-citrulline (MNXM747034) + H2O (WATER)
Mass and charge balanced.
Compounds:
- O2 (MNXM735438; chebi:15379), O2, charge 0, SMILES O=O
- N(delta),N(omega')-dihydroxy-N(omega)-methyl-L-arginine (MNXM747033; chebi:143208), C7H16N4O4, charge 0, SMILES CNC(=NO)N(O)CCC[C@H]([NH3+])C(=O)[O-]
- N(delta)-hydroxy-N(omega)-methyl-N(omega)-nitroso-L-citrulline (MNXM747034; chebi:143209), C7H14N4O5, charge 0, SMILES CN(N=O)C(=O)N(O)CCC[C@H]([NH3+])C(=O)[O-]
- H2O (WATER; mnx:WATER), H2O, charge 0, SMILES [H]O[H]
EC numbers: 1.14.13.250 (nitrosourea synthase)

The same reaction in each source database:
- KEGG R12924: N(delta),N'(omega)-Dihydroxy-N(omega)-methyl-L-arginine + Oxygen <=> N(delta)-Hydroxy-N(omega)-methyl-N(omega)-nitroso-L-citrulline + H2O
- MetaCyc RXN-22536: Ndelta,-Nomega'-dihydroxy-Nomega-methyl-L-arginine + dioxygen => Ndelta-hydroxy-Nomega-methyl-Nomega'-nitroso-L-citrulline + H2O
- Rhea 69064: N(delta),N(omega')-dihydroxy-N(omega)-methyl-L-arginine + O2 = N(delta)-hydroxy-N(omega)-methyl-N(omega)-nitroso-L-citrulline + H2O
